A lipid-related gene of Rattus norvegicus (LIPID MAPS Proteome Database).

KEGG pathways: Glycosylphosphatidylinositol(GPI)-anchor biosynthesis; Metabolic pathways
Reactome pathways: Metabolism of proteins; Post-translational modification: synthesis of GPI-anchored proteins; Post-translational protein modification; Synthesis of glycosylphosphatidylinositol (GPI)
GO function: phosphatidylinositol N-acetylglucosaminyltransferase activity (IEA)
GO process: GPI anchor biosynthetic process (IEA)
GO component: glycosylphosphatidylinositol-N-acetylglucosaminyltransferase (GPI-GnT) complex (IEA)
Domains: PIG-P; Phosphatidylinositol N-acetylglucosaminyltransferase, GPI19/PIG-P subunit

The entry described above is Pigp, phosphatidylinositol glycan anchor biosynthesis, class P (Rattus norvegicus).